2,3,4,5-tetrahydropyridine-2,6-dicarboxylate N-succinyltransferase (EC 2.3.1.117): catalytic mechanism

2,3,4,5-tetrahydropyridine-2,6-dicarboxylate N-succinyltransferase (also known as tetrahydrodipicolinate N-succinyltransferase or DapD) is part of the succinyl route of of lysine/diaminopimelic acid (DAP) biosynthesis. DAP biosynthesis is one of the two lysine biosynthesis pathways that are known to have evolved.
Reference protein: 2,3,4,5-tetrahydropyridine-2,6-dicarboxylate N-succinyltransferase, dapD (P56220) of Unknown prokaryotic organism
Reaction: succinyl-CoA(5-) (CHEBI:57292) + (S)-2,3,4,5-tetrahydrodipicolinate(2-) (CHEBI:16845) + water (CHEBI:15377) => coenzyme A(4-) (CHEBI:57287) + L-2-succinylamino-6-oxoheptanedioate(3-) (CHEBI:15685)

Catalytic residues:
- Glu189 (Glu189 in PDB 2tdt chain A, CATH 2.160.10.10): proton shuttle (general acid/base)
- Gly166 (Gly166 in PDB 2tdt chain A, CATH 2.160.10.10), main-N: electrostatic stabiliser
- Asp141 (Asp141 in PDB 2tdt chain A, CATH 2.160.10.10): covalent catalysis

Mechanism proposal 1 (rating 2 of 3): The mechanism of this protein is still unresolved, with some debate as to the exact role of Asp141A. It catalyses the conversion of the cyclic tetrahydrodipicolinate (THDP) into the acyclic compound N-succinyl L-2-amino-6-oxopimelate using succinyl-CoA. It is known to be activated by divalent metal ions, but it is still unclear if these are catalytic or not. A mechanism has been postulated where in a first step of the reaction succinyl-CoA delivers the succinyl group to the active site residue Asp141, which would become succinylated by forming an anhydride species. In a second step, the succinyl group is transferred onto the substrate THDP. It is also unclear whether the cyclic substrate THDP is hydrolysed before or concomitant with the transfer of the succinyl group.
Step 1. 
References: Acyl group specificity at the active site of tetrahydridipicolinate N-succinyltransferase (PMID:11910040); The Conformational Change and Active Site Structure of TetrahydrodipicolinateN-Succinyltransferase†,‡ (PMID:9671504); The three-dimensional Structure of a mycobacterial DapD provides insights into DapD diversity and reveals unexpected particulars about the enzymatic mechanism. (PMID:19394346); Tetrahydrodipicolinate N-succinyltransferase and dihydrodipicolinate synthase from Pseudomonas aeruginosa: structure analysis and gene deletion. (PMID:22359568)
